RBM42: pathway-derived functional interactions
Reactome functional interaction network. Organism: Homo sapiens.

RBM42 acts on [catalysis, shared input] ACIN1, BUD13, MFAP1, PNN, PQBP1, PRPF38A, RBMX2, RNPS1, SAP18, SNIP1, UBL5, WBP11, WBP4, ZMAT2.
RBM42 is functionally linked, without direction, to [same complex, shared input] ALYREF, CDC40, CHERP, DDX39B, DDX42, DDX46, DDX5, DHX15, DHX9, FUS, GTF2F1, GTF2F2, HNRNPA1, HNRNPA2B1, HNRNPA3, HNRNPC, HNRNPD, HNRNPF, HNRNPH1, HNRNPH2, HNRNPK, HNRNPL, HNRNPM, HNRNPR, HNRNPU, IK, MTREX, NCBP1, NCBP2, PCBP1, PCBP2, PHF5A, POLR2A, POLR2B, POLR2C, POLR2D, POLR2E, POLR2F, POLR2G, POLR2H, POLR2I, POLR2J, POLR2K, POLR2L, PRP4K, PRPF40A, PTBP1, PUF60, RBM10, RBM17, RBM25, RBM39, RBM5, RBMX, SF3A1, SF3A2, SF3A3, SF3B1, SF3B2, SF3B3, SF3B4, SF3B5, SF3B6, SMNDC1, SMU1, SNRNP70, SNRPA, SNRPA1, SNRPB, SNRPB2, SNRPC, SNRPD1, SNRPD2, SNRPD3, SNRPE, SNRPF, SNRPG, SNRPN, SRRM1, SRRM2, SRRT, SRSF1, SRSF10, SRSF11, SRSF12, SRSF2, SRSF3, SRSF4, SRSF5, SRSF6, SRSF7, SRSF8, SRSF9, TCERG1, TRA2B, U2AF1, U2AF1L4, U2AF2, U2SURP, YBX1.
RBM42 is functionally linked, without direction, to [same complex] DDX23, EFTUD2, LSM2, LSM3, LSM4, LSM5, LSM6, LSM7, LSM8, PPIH, PRPF3, PRPF31, PRPF4, PRPF6, PRPF8, SART1, SNRNP200, SNRNP27, SNRNP40, SNU13, TXNL4A, USP39.
RBM42 is functionally linked, without direction, to [shared input] CCAR1, DNAJC8, HTATSF1, PPP1R8, SUGP1.